# N(G),N(G)-dimethylarginine dimethylaminohydrolase 1 (gene DDAH1, UniProt P56965, BMDBP00612)

Organism: Bos taurus
Type: enzyme
EC: 3.5.3.18
General function: Amino acid transport and metabolism
Specific function: Hydrolyzes N(G),N(G)-dimethyl-L-arginine (ADMA) and N(G)-monomethyl-L-arginine (MMA) which act as inhibitors of NOS. Has therefore a role in the regulation of nitric oxide generation.

## Associated metabolites
Dimethylamine; Citrulline; Zinc